ModelSEED model template for mycobacteria. Each reaction is followed by the functional roles that bring it into a model.

ATP + D-Ribose <=> ADP + H+ + ribose-5-phosphate (rxn00772; conditional)
  requires: Ribokinase (EC 2.7.1.15)
NAD + beta-D-Glucose <=> NADH + H+ + Gluconolactone (rxn01108; conditional)
  requires: Glucose 1-dehydrogenase (EC 1.1.1.47) OR glucose 1-dehydrogenase (EC 1.1.1.47)
H2O + Gluconolactone => H+ + GLCN (rxn01107; conditional)
  requires: Gluconolactonase (EC 3.1.1.17)
GLCN => H2O + 2-keto-3-deoxygluconate (rxn01121; conditional)
  requires: Gluconate dehydratase (EC 4.2.1.39)
ATP + 2-keto-3-deoxygluconate <=> ADP + H+ + 2-Keto-3-deoxy-6-phosphogluconate (rxn01123; conditional)
  requires: 2-dehydro-3-deoxygluconate kinase (EC 2.7.1.45)
2-Keto-3-deoxy-6-phosphogluconate <=> Pyruvate + Glyceraldehyde3-phosphate (rxn03884; conditional)
  requires: 2-dehydro-3-deoxyphosphogluconate aldolase (EC 4.1.2.14) AND 4-Hydroxy-2-oxoglutarate aldolase (EC 4.1.3.16)
Glyceraldehyde3-phosphate + Sedoheptulose7-phosphate <=> D-fructose-6-phosphate + D-Erythrose4-phosphate (rxn01333; conditional)
  requires: Transaldolase (EC 2.2.1.2)
Glyceraldehyde3-phosphate + beta-D-Fructose 6-phosphate <=> D-Xylulose5-phosphate + D-Erythrose4-phosphate (rxn15271; gapfilling)
Glyceraldehyde3-phosphate + Sedoheptulose7-phosphate <=> D-Erythrose4-phosphate + beta-D-Fructose 6-phosphate (rxn29919; gapfilling)
D-arabino-6-Phospho-hex-3-ulose <=> beta-D-Fructose 6-phosphate (rxn16622; gapfilling)
NADP + beta-D-Glucose <=> NADPH + H+ + Gluconolactone (rxn01109; conditional)
  requires: Glucose 1-dehydrogenase (EC 1.1.1.47) OR glucose 1-dehydrogenase (EC 1.1.1.47)
NADP + D-Glucose <=> NADPH + H+ + Gluconolactone (rxn04945; conditional)
  requires: glucose 1-dehydrogenase (NADP+) (EC 1.1.1.119)
NADP + alpha-D-Glucose <=> NADPH + H+ + Gluconolactone (rxn15662; gapfilling)
O2 + beta-D-Glucose <=> H2O2 + Gluconolactone (rxn01110; conditional)
  requires: glucose oxidase (EC 1.1.3.4) OR hexose oxidase (EC 1.1.3.5)
Glucosaminate <=> NH3 + 2-keto-3-deoxygluconate (rxn01126; conditional)
ATP + 2-keto-3-deoxygluconate => ADP + H+ + 2-Dehydro-3-deoxy-D-galactonate 6-phosphate (rxn15220; gapfilling)
NADP + beta-D-Glucose 6-phosphate <=> NADPH + H+ + 6-phospho-D-glucono-1-5-lactone (rxn01975; conditional)
  requires: Glucose-6-phosphate 1-dehydrogenase (EC 1.1.1.49) OR glucose-6-phosphate dehydrogenase (EC 1.1.1.49)
H2O + 6-phospho-D-glucono-1-5-lactone => H+ + 6-Phospho-D-gluconate (rxn01476; conditional)
  requires: 6-phosphogluconolactonase (EC 3.1.1.31), eukaryotic type OR 6-phosphogluconolactonase (EC 3.1.1.31)
NADP + 6-Phospho-D-gluconate => NADPH + CO2 + D-Ribulose5-phosphate (rxn01115; conditional)
  requires: 6-phosphogluconate dehydrogenase, decarboxylating (EC 1.1.1.44) OR phosphogluconate dehydrogenase (decarboxylating) (EC 1.1.1.44)
deoxyribose-1-phosphate <=> deoxyribose-5-phosphate (rxn01986; conditional)
  requires: Phosphopentomutase (EC 5.4.2.7)
deoxyribose-5-phosphate <=> Acetaldehyde + Glyceraldehyde3-phosphate (rxn00784; conditional)
  requires: Deoxyribose-phosphate aldolase (EC 4.1.2.4)
ATP + Ribose 1,5-bisphosphate <=> ADP + PRPP (rxn04651; conditional)
D-Glucose + Q <=> Gluconolactone + QH2 (rxn07122; conditional)
  requires: quinoprotein glucose dehydrogenase (EC 1.1.5.2)
beta-D-Glucose + A <=> Gluconolactone + AH2 (rxn15031; gapfilling)
A + alpha-D-Glucose <=> Gluconolactone + AH2 (rxn15032; gapfilling)
beta-D-Glucose + Q => Gluconolactone + QH2 (rxn15632; gapfilling)
Q + alpha-D-Glucose => Gluconolactone + QH2 (rxn15633; gapfilling)
ATP + GLCN <=> ADP + H+ + 6-Phospho-D-gluconate (rxn01275; conditional)
  requires: Gluconokinase (EC 2.7.1.12) OR gluconokinase (EC 2.7.1.12)
NAD + 6-Phospho-D-gluconate <=> NADH + H+ + 6-Phospho-2-dehydro-D-gluconate (rxn01474; conditional)
  requires: phosphogluconate 2-dehydrogenase (EC 1.1.1.43)
NADP + 6-Phospho-D-gluconate <=> NADPH + H+ + 6-Phospho-2-dehydro-D-gluconate (rxn01475; conditional)
  requires: phosphogluconate 2-dehydrogenase (EC 1.1.1.43)
ATP + 2-Dehydro-D-gluconate <=> ADP + H+ + 6-Phospho-2-dehydro-D-gluconate (rxn01921; conditional)
  requires: dehydrogluconokinase (EC 2.7.1.13)
NADP + GLCN <=> NADPH + H+ + 2-Dehydro-D-gluconate (rxn01277; conditional)
  requires: gluconate 2-dehydrogenase (EC 1.1.1.215)
FAD + GLCN <=> 2-Dehydro-D-gluconate + FADH2 (rxn01279; conditional)
  requires: Gluconate 2-dehydrogenase (EC 1.1.99.3), membrane-bound, flavoprotein OR Gluconate 2-dehydrogenase (EC 1.1.99.3), membrane-bound, gamma subunit OR Gluconate 2-dehydrogenase (EC 1.1.99.3), membrane-bound, cytochrome c OR gluconate 2-dehydrogenase (acceptor) (EC 1.1.99.3)
6-Phospho-D-gluconate => H2O + 2-Keto-3-deoxy-6-phosphogluconate (rxn01477; conditional)
  requires: Phosphogluconate dehydratase (EC 4.2.1.12)
ADP + H+ + deoxyribose-5-phosphate <=> ATP + Thyminose (rxn01987; conditional)
  requires: Ribokinase (EC 2.7.1.15)
6-Phospho-D-gluconate => H2O + 2-Dehydro-3-deoxy-D-galactonate 6-phosphate (rxn15296; gapfilling)
2-keto-3-deoxygluconate <=> Pyruvate + D-Glyceraldehyde (rxn15750; gapfilling)

The pathway above is Pentose phosphate pathway.